atypical chemokine
Organism: Homo sapiens
Source: HGNC, functional category of intercellular communication
Parent category: receptor

Members (7):
ACKR1, ACKR2, ACKR3, ACKR4, CCRL2, GPR182, PITPNM3